SynGO synapse annotation of Cplx2
Organism: Mus musculus
Type: Gene Ontology causal activity model
Rationale: Single, autaptic hippocampal Complexin-1 and -2 double knock-out (DKO) neurons exhibit a decrease in evoked release (EPSC amplitude; Fig. 2A, B; Table 1), but not in the readily-relasable pool size (sucrose response; Fig 2D, E; Table 1). Complexin-1 and -2 can compensate for the loss of the respective other isoform in hippocampal autaptic neurons: Complexin-1 KO mice and Complexin-2 KO mice are viable and exhibit no deficits in evoked release (Fig 2B), whereas Complexin-1/2 DKO mice die a few hours after birth. Complexin only regulates synaptic vesicle fusion, since the deficit in synaptic transmission can be rescued by elevating the extracellular calcium concentration (Fig. 5). Experimental description: CPX I and CPX II mutant mice were generated...

Annotated activities:
1. activity of Cplx2 [cell-based assay, knockout, patch-clamp recording: PMID 11163241]
   part of: regulation of synaptic vesicle fusion to presynaptic active zone membrane (occurs in glutamatergic synapse (part of hippocampal formation)) [PMID 11163241]

Gene products: Cplx2